Dimercaprol (JP18/USP/INN)
KEGG drug D00167
Also called: BAL (TN)

Properties:
* Formula: C3H8OS2
* Exact mass: 124.0017
* Mol weight: 124.23

Efficacy:
* Antidote

Classification:
* Anatomical Therapeutic Chemical (ATC) classification > V VARIOUS > V03 ALL OTHER THERAPEUTIC PRODUCTS > V03A ALL OTHER THERAPEUTIC PRODUCTS > V03AB Antidotes > V03AB09 Dimercaprol
* Therapeutic category of drugs in Japan > 3  Agents affecting metabolism > 39  Other agents affecting metabolism > 392  Antidotes > 3923  Mercaptoacetates
* Drugs listed in the Japanese Pharmacopoeia > Chemicals

Comment:
* antidote to arsenic and gold and mercury poisoning
* Same as: C02924
* Therapeutic category: 3923
* ATC code: V03AB09
* Product: D00167<JP>

Cross-references:
* CAS: 59-52-9
* PubChem: 7847235
* LigandBox: D00167
* NIKKAJI: J2.808H
